Compound: Maytansine
KEGG compound C10606

Properties
Formula: C34H46ClN3O10
Exact mass: 691.2872
Mol weight: 692.19

Classification
Lipids > PK  Polyketides > PK05 Ansamycins and related polyketides

Comment
Same as: D04864

Cross-references
CAS: 35846-53-8
PubChem: 12789
LIPIDMAPS: LMPK04000017
KNApSAcK: C00002351
PDB-CCD: 3GT[PDBj]
NIKKAJI: J282.023D
